Organism: Homo sapiens
Source: HGNC, mainclass

Members (11):
ACAD10, ACAD11, ACAD8, ACAD9, ACADL, ACADM, ACADS, ACADSB, ACADVL, GCDH, IVD

Category: Acyl-CoA dehydrogenase family